Methylisocitrate (cpd02799) in ModelSEED biochemistry

formula C7H7O7, charge -3, mass 203.0; SMILES CC(O)(C(=O)[O-])[C@H](CC(=O)[O-])C(=O)[O-]; InChIKey HHKPKXCSHMJWCF-WVBDSBKLSA-K

Synonyms: (1R,2S)-1-hydroxy-1-methylpropane-1,2,3-tricarboxylate; (2R,3S)-2-methylisocitrate; (2S,3R)-3-Hydroxybutane-1,2,3-tricarboxylate; (2S,3R)-3-hydroxybutane-1,2,3-tricarboxylate; threo-Ds-2-methylisocitrate; Methylisocitric acid; methylisocitric acid

KEGG C04593; MetaCyc CPD-618; ChEBI 57429; BiGG micit

Formed in:
- 2-Methylcitrate <=> Methylisocitrate (rxn05745)
- H2O + Methyl-isoaconitate <=> Methylisocitrate (rxn13424)
Consumed in:
- Methylisocitrate <=> Pyruvate + Succinate (rxn00289, EC 4.1.3.30)
- Methylisocitrate <=> H2O + cis-2-Methylaconitate (rxn03061, EC 4.2.1.99)